L-valine biosynthesis in Geobacter sp. (strain M21)

Class: Amino-acid biosynthesis

Sub-pathway: L-valine from pyruvate
Step 3 of 4: Dihydroxy-acid dehydratase, gene ilvD (GM21_1494), UniProt C6E521, EC 4.2.1.9
  (2R)-2,3-dihydroxy-3-methylbutanoate => 3-methyl-2-oxobutanoate + H2O [RHEA:24809]
  (2R,3R)-2,3-dihydroxy-3-methylpentanoate => (S)-3-methyl-2-oxopentanoate + H2O [RHEA:27694]
  Cofactors: [2Fe-2S] cluster, Mg(2+)
  Evidence for the pathway: by sequence model
